FMN biosynthesis in Pseudomonas fluorescens

Class: Cofactor biosynthesis

Sub-pathway: FMN from riboflavin (ATP route)
Step 1 of 1: Bifunctional riboflavin kinase/FMN adenylyltransferase, gene ribF, UniProt P22990, EC 2.7.1.26, 2.7.7.2
  riboflavin + ATP = FMN + ADP + H(+) [RHEA:14357]
  FMN + ATP + H(+) = FAD + diphosphate [RHEA:17237]
  Function: Catalyzes the phosphorylation of riboflavin to FMN followed by the adenylation of FMN to FAD.
  Evidence for the pathway: by similarity
